Pathway figure: 2C-Methyl-d-erythritol 4-phosphate (MEP) pathway with the enzymes studied in this work (DXPS and IspD) that are highlighted in the boxes
Paper: Identification
of Natural-Product Inhibitors of the
2C‑Methyl‑d‑erythritol
4‑Phosphate Pathway. Eleonora Diamanti, et al. ACS Med Chem Lett. 2026 Mar 13;17(4). PMC13071607, F1

Caption: 2C-Methyl-d-erythritol 4-phosphate (MEP) pathway with the enzymes studied in this work (DXPS and IspD) that are highlighted in the boxes. 1-Deoxy-d-xylulose 5-phosphate synthase (DXPS); 1-deoxy-d-xylulose-5-phosphate reductoisomerase (IspC); 4-diphosphocytidyl-2C-methyl-d-erythritol cytidylyltransferase (IspD); 4-diphosphocytidyl-2C--methyl-d-erythritol kinase (IspE); 2C-methyl-d-erythritol-2,4-cyclodiphosphate synthase (IspF); 1-hydroxy-2-methyl-2-(E)-butenyl-4-diphosphate synthase (IspG); 4-hydroxy-3-methyl-2-(E)-butenyl-4-diphosphate reductase (IspH)
